Protoporphyrin-IX biosynthesis in Methanothermobacter thermautotrophicus (strain ATCC 29096 / DSM 1053 / JCM 10044 / NBRC 100330 / Delta H) (Methanobacterium thermoautotrophicum)

Class: Porphyrin-containing compound metabolism

Sub-pathway: 5-aminolevulinate from L-glutamyl-tRNA(Glu)
Step 1 of 2: Glutamyl-tRNA reductase, gene hemA (MTH_1012), UniProt O27093, EC 1.2.1.70
  (S)-4-amino-5-oxopentanoate + tRNA(Glu) + NADP(+) = L-glutamyl-tRNA(Glu) + NADPH + H(+) [RHEA:12344]
  Evidence for the pathway: by sequence model
Step 2 of 2: Glutamate-1-semialdehyde 2,1-aminomutase, gene hemL (MTH_228), UniProt O26330, EC 5.4.3.8
  (S)-4-amino-5-oxopentanoate = 5-aminolevulinate [RHEA:14265]
  Cofactors: pyridoxal 5'-phosphate
  Location: Cytoplasm

Sub-pathway: coproporphyrinogen-III from 5-aminolevulinate
Step 1 of 4: Delta-aminolevulinic acid dehydratase, gene hemB (MTH_744), UniProt O26839, EC 4.2.1.24
  2 5-aminolevulinate = porphobilinogen + 2 H2O + H(+) [RHEA:24064]
  Cofactors: Zn(2+)
Step 2 of 4: Probable porphobilinogen deaminase, gene hemC (MTH_874), UniProt O26960, EC 2.5.1.61
  4 porphobilinogen + H2O = hydroxymethylbilane + 4 NH4(+) [RHEA:13185]
  Cofactors: dipyrromethane
  Function: Tetrapolymerization of the monopyrrole PBG into the hydroxymethylbilane pre-uroporphyrinogen in several discrete steps.
Step 3 of 4: Putative uroporphyrinogen-III synthase, gene hemD (MTH_166), UniProt O26268, EC 4.2.1.75
  hydroxymethylbilane = uroporphyrinogen III + H2O [RHEA:18965]
  Function: Catalyzes cyclization of the linear tetrapyrrole, hydroxymethylbilane, to the macrocyclic uroporphyrinogen III.
